Benzoxonium chloride (INN)
KEGG drug D07069
Also called: Bialcol (TN)

Properties:
Formula: C23H42NO2. Cl
Exact mass: 399.2904
Mol weight: 400.04

Efficacy:
Antiseptic, Desinfectant

Classification:
Anatomical Therapeutic Chemical (ATC) classification > A ALIMENTARY TRACT AND METABOLISM > A01 STOMATOLOGICAL PREPARATIONS > A01A STOMATOLOGICAL PREPARATIONS > A01AB Antiinfectives and antiseptics for local oral treatment > A01AB14 Benzoxonium chloride
Anatomical Therapeutic Chemical (ATC) classification > D DERMATOLOGICALS > D08 ANTISEPTICS AND DISINFECTANTS > D08A ANTISEPTICS AND DISINFECTANTS > D08AJ Quaternary ammonium compounds > D08AJ05 Benzoxonium chloride

Comment:
Quaternary ammonium compound
ATC code: A01AB14 D08AJ05

Cross-references:
CAS: 19379-90-9
PubChem: 51091411
LigandBox: D07069
J-GLOBAL: J369.133K
